Relations of Homo sapiens EHD2 in Comparative Toxicogenomics Database, through Pathway Commons
Pathway Commons computed the links between genes from records about chemicals. Many just mean that two genes share a chemical or a treatment in the cited papers.

EHD2 has its expression controlled by NAT10 [PMID 35877022]; NOG [PMID 27188386].
EHD2 is affected by (-)-epigallocatechin 3-gallate [PMID 31195006]; 17beta-estradiol [PMID 20660070]; 4,4'-sulfonyldiphenol [PMID 34186270]; Bisphenol B [PMID 34186270]; CGP 52608 [PMID 28238834]; Delta(9)-tetrahydrocannabinol [PMID 29691375]; N(alpha)-methyl-L-tryptophan [PMID 31054353]; Resveratrol [PMID 23557933]; Selenium [PMID 19244175]; Vitamin E [PMID 19244175]; benzo[a]pyrene [PMID 27901495, 32234424]; bis(2-ethylhexyl) phthalate [PMID 31163220]; bisphenol F [PMID 34186270]; cadmium atom [PMID 35301059]; caffeine [PMID 31195006]; calcium dichloride [PMID 25824407]; cobalt dichloride [PMID 19320972]; copper(II) sulfate [PMID 19549813]; coumarin [PMID 35688186]; diazinon [PMID 22964155]; dorsomorphin [PMID 27188386]; doxorubicin [PMID 29803840]; entinostat [PMID 26272509, 27188386]; ethanol [PMID 29432896]; ivermectin [PMID 32959892].
EHD2 is affected by lead(0) [PMID 28903495]; potassium dichromate [PMID 23718831]; progesterone [PMID 20660070]; sunitinib [PMID 31533062]; temozolomide [PMID 31758290]; tris(2-butoxyethyl) phosphate [PMID 29024780]; valproic acid [PMID 15901671, 17963808, 23179753, 24896083, 24935251, 25979313 and 3 more].
EHD2 is in a complex with RORA.